Text mining of the figure suggests these Homo sapiens genes: UVSSA, USP7, CUL4A, RBX1, DDB1, RBP1, NEDD4, INO80, UFD1

Caption: Ubiquitylation events during TC-NER. CSB is ubiquitylated by the CSA-CUL4 E3 ligase causing its p97-mediated segregation and proteasomal degradation. This process is counteracted by the UVSSA-USP7 complex that catalyzes the deubiquitylation of CSB. Removal of CSB is an important step handing over the damage site for damage verification. The RBP1 subunit of RNA Pol II undergoes K63-linked ubiquitylation, which is brought about by a two-step reaction involving NEDD4 and the Elongin E3 ligase complex. Ubiquitylated Polymerase is extracted from chromatin by the INO80 and p97 segregase complexes comitting it to proteasomal degradation. This is presumably counteracted by the UVSSA-USP7 complex. Green spheres depict K63-linked ubiquitylation, red spheres indicate K48-linked ubiquitylation.
Paper: Timing of DNA lesion recognition: Ubiquitin signaling in the NER pathway. Shalaka Chitale, et al. Cell Cycle. 2017;16(2):163-171. PMC5283822, F3
Pathway figure: Ubiquitylation events during TC-NER
